Drug: Vatinoxan (USAN)
KEGG drug D11320

Properties:
- Formula: C20H26N4O4S
- Exact mass: 418.1675
- Mol weight: 418.51

Efficacy:
- Sedative

Targets:
- ADRA2

Pathways of the targets:
- cGMP-PKG signaling pathway (hsa04022)
- Neuroactive ligand-receptor interaction (hsa04080)

Classification:
- Target-based classification of drugs > G Protein-coupled receptors > Rhodopsin family > Adrenaline > ADRA2

Comment:
- Reduces the negative cardiovascular effects of alpha-2 sedation
- Chemical structure group: DG02987

Cross-references:
- CAS: 114914-42-0
- PubChem: 384585298
